Pathway: L-arginine biosynthesis
Organism: Pseudomonas entomophila (strain DSM 28517 / CCUG 61470 / CECT 7985 / L48)

Class: Amino-acid biosynthesis

Sub-pathway: L-arginine from L-ornithine and carbamoyl phosphate
Step 2 of 3: Argininosuccinate synthase, gene argG (PSEEN1210), UniProt Q1IE03, EC 6.3.4.5
  L-citrulline + L-aspartate + ATP = 2-(N(omega)-L-arginino)succinate + AMP + diphosphate + H(+) [RHEA:10932]
  Location: Cytoplasm
  Evidence for the pathway: by sequence model
Step 3 of 3: Argininosuccinate lyase, gene argH (PSEEN5355), UniProt Q1I314, EC 4.3.2.1
  2-(N(omega)-L-arginino)succinate = fumarate + L-arginine [RHEA:24020]
  Location: Cytoplasm
  Evidence for the pathway: by sequence model

Sub-pathway: N(2)-acetyl-L-ornithine from L-glutamate
Step 2 of 4: Acetylglutamate kinase, gene argB (PSEEN5435), UniProt Q1I2T9, EC 2.7.2.8
  N-acetyl-L-glutamate + ATP = N-acetyl-L-glutamyl 5-phosphate + ADP [RHEA:14629]
  Location: Cytoplasm
  Function: Catalyzes the ATP-dependent phosphorylation of N-acetyl-L-glutamate.
  Evidence for the pathway: by sequence model
Step 3 of 4: N-acetyl-gamma-glutamyl-phosphate reductase, gene argC (PSEEN0460), UniProt Q1IFY8, EC 1.2.1.38
  N-acetyl-L-glutamate 5-semialdehyde + phosphate + NADP(+) = N-acetyl-L-glutamyl 5-phosphate + NADPH + H(+) [RHEA:21588]
  Location: Cytoplasm
  Function: Catalyzes the NADPH-dependent reduction of N-acetyl-5-glutamyl phosphate to yield N-acetyl-L-glutamate 5-semialdehyde.
  Evidence for the pathway: by sequence model
